MNXR175196: xenobiotic-transporting ATPase

Reaction: tylosin (MNXM1364104) [side 1] + H(+) (MNXM1) [side 2] + ADP (MNXM40333) [side 2] + phosphate (MNXM9) [side 2] = tylosin (MNXM1364104) [side 2] + ATP (MNXM3) [side 2] + H2O (WATER) [side 2]
Mass and charge balanced. Transport between compartments.
Compounds:
- tylosin (MNXM1364104; chebi:77047), C46H78NO17, charge 1, SMILES CC[C@H]1OC(=O)C[C@@H](O)[C@H](C)[C@@H](O[C@@H]2O[C@H](C)[C@@H](O[C@H]3C[C@@](C)(O)[C@@H](O)[C@H](C)O3)[C@H]([NH+](C)C)[C@H]2O)[C@@H](CC=O)C[C@@H](C)C(=O)/C=C/C(C)=C/[C@@H]1CO[C@@H]1O[C@H](C)[C@@H](O)[C@@H](OC)[C@H]1OC
- H(+) (MNXM1; mnx:PROTON), H, charge 1, SMILES [H+]
- ADP (MNXM40333; chebi:456216), C10H12N5O10P2, charge -3, SMILES NC1=NC=NC2=C1N=CN2[C@@H]1O[C@H](COP(=O)([O-])OP(=O)([O-])[O-])[C@@H](O)[C@H]1O
- phosphate (MNXM9; chebi:43474), HO4P, charge -2, SMILES [H]OP(=O)([O-])[O-]
- ATP (MNXM3; chebi:30616), C10H12N5O13P3, charge -4, SMILES NC1=NC=NC2=C1N=CN2[C@@H]1O[C@H](COP(=O)([O-])OP(=O)([O-])OP(=O)([O-])[O-])[C@@H](O)[C@H]1O
- H2O (WATER; mnx:WATER), H2O, charge 0, SMILES [H]O[H]
EC numbers: 3.6.3.44 (Transferred entry: 7.6.2.2)

The same reaction in each source database:
- ModelSEED rxn18894 (xenobiotic-transporting ATPase; 3.6.3.44-RXN.ce.metaexp.TYLOSIN_TYLOSIN; ATP phosphohydrolase (steroid-exporting); ATP phosphohydrolase (xenobiotic-exporting); MDR protein; P-glycoprotein; PDR protein; multidrug-resistance protein; pleiotropic-drug-resistance protein; steroid-transporting ATPase): H2O [inside] + ATP [inside] + Tylosin [inside] = ADP [inside] + Phosphate [inside] + H+ [inside] + Tylosin [outside]
